Relations between molecules in a Homo sapiens pathway from NCI Pathway Interaction Database.
These relations were computed from reaction records, so a cited paper may support only one of the underlying steps.

Each of CAB39, STRADA, STRADB changes the state of STK26 [PMID 19386264].
GSK3B changes the state of TSC1 [PMID 16959574]; TSC2 [PMID 16959574, 17097148, 18466115, 18651095].
PRKACA changes the state of CAB39, STRADA, STRADB [PMID 10642527, 17482548, 17482549].
STK11 changes the state of SMARCD3 [PMID 11445556]; STK26 [PMID 19386264].
Each of BRSK1, BRSK2 controls phosphorylation of MAP2 [PMID 7706316, 8631898, 15705853]; MAPT [PMID 7706316, 8858002, 8999860, 9108484, 9614189, 9735171 and 82 more].
Each of CAB39, STRADA, STRADB controls phosphorylation of BRSK1, BRSK2 [PMID 14976552, 17482548, 17482549, 18339622]; MARK2, SIK1, SIK2, SIK3 [PMID 14976552]; MARK4 [PMID 14676191, 14976552].
GSK3B controls phosphorylation of TSC2 [PMID 16959574, 18466115].
MARK2 controls phosphorylation of MAP2 [PMID 7706316, 8631898, 15705853]; MAPT [PMID 7706316, 8858002, 8999860, 9108484, 9614189, 9735171 and 85 more].
PRKACA controls phosphorylation of STK11 [PMID 10642527, 16407220, 17255104, 17482548, 17482549, 17635921 and 13 more].
Each of SFN, SIK2, SIK3, YWHAB, YWHAE, YWHAG, YWHAH, YWHAQ, YWHAZ controls phosphorylation of CRTC2 [PMID 15454081, 16306228, 16308421, 16817901].
SIK1 controls phosphorylation of CRTC2 [PMID 15454081, 16306228, 16308421, 16817901]; TP53 [PMID 19622832].
STK11 controls phosphorylation of BRSK1 [PMID 14976552, 16630837, 17482548, 17482549, 18339622, 19958286 and 2 more]; BRSK2 [PMID 14976552, 17482548, 17482549, 18339622, 23629625, 34936879]; ETV4 [PMID 16912160]; MARK2 [PMID 14976552, 17192257, 17573348, 18424437, 18691976, 19276368 and 25 more]; MARK4 [PMID 14676191, 14976552, 17192257, 18691976, 19276368, 19362540 and 19 more]; SIK1 [PMID 14976552, 35413286, 36806887]; SIK2 [PMID 14976552, 23322770, 24841198, 27478041, 35413286]; SIK3 [PMID 14976552, 19369195, 22588126, 22617229, 23186163, 25850435 and 4 more].
STK26 controls phosphorylation of EZR [PMID 10893267, 10970850, 11146558, 14504278, 14993232, 15197272 and 49 more].
Each of CAB39, STK11, STRADA, STRADB controls transport of STK26 [PMID 19386264].
ESR1 controls expression of CTSD [PMID 12576474, 19369417, 23219593]; MYC [PMID 1630819, 3045126, 3677090, 9671459, 9727977, 12150994 and 22 more]; PSEN2 [PMID 19369417].
STK11 controls expression of CTSD, PSEN2 [PMID 19369417]; MYC [PMID 19369417, 24045185].
Found in complexes with one another: AKT1S1, MLST8, MTOR, RPTOR, SFN [PMID 12150925, 12150926, 12718876, 14681455, 15268862, 15467718 and 17 more].
Found in complexes with one another: AKT1S1, MLST8, MTOR, RPTOR, YWHAB.
Found in complexes with one another: AKT1S1, MLST8, MTOR, RPTOR, YWHAE.
Found in complexes with one another: AKT1S1, MLST8, MTOR, RPTOR, YWHAG.
Found in complexes with one another: AKT1S1, MLST8, MTOR, RPTOR, YWHAH.
Found in complexes with one another: AKT1S1, MLST8, MTOR, RPTOR, YWHAQ.
Found in complexes with one another: AKT1S1, MLST8, MTOR, RPTOR, YWHAZ.
Found in complexes with one another: CAB39, STK11, STRADA [PMID 14681455, 19892943].
Found in complexes with one another: CDC37, HSP90AA1, STK11 [PMID 14681455, 14743216, 15001580, 15882985, 18359116, 19387550].
Found in complexes with one another: SMAD4, STK11, STK11IP.
Found in complexes with one another: CAB39, STK11, STRADB [PMID 14681455, 19892943].
Found in complexes with one another: ESR1, STK11.
Found in complexes with one another: SFN, SIK1.
Found in complexes with one another: SIK1, YWHAB.
Found in complexes with one another: SIK1, YWHAE.
Found in complexes with one another: SIK1, YWHAG.
Found in complexes with one another: SIK1, YWHAH.
Found in complexes with one another: SIK1, YWHAQ.
Found in complexes with one another: SIK1, YWHAZ.
Found in complexes with one another: SFN, SIK3.
Found in complexes with one another: SIK3, YWHAB.
Found in complexes with one another: SIK3, YWHAE.
Found in complexes with one another: SIK3, YWHAG.
Found in complexes with one another: SIK3, YWHAH.
Found in complexes with one another: SIK3, YWHAQ.
Found in complexes with one another: SIK3, YWHAZ.
Found in complexes with one another: TSC1, TSC2 [PMID 14651849, 14681455, 15780592, 15972957, 22795129, 24529379 and 2 more].

Genes (42): AKT1S1, BRSK1, BRSK2, CAB39, CDC37, CRTC2, CTSD, ESR1, ETV4, EZR, GSK3B, HSP90AA1, MAP2, MAPT, MARK2, MARK4, MLST8, MTOR, MYC, PRKACA, PSEN2, RPTOR, SFN, SIK1, SIK2, SIK3, SMAD4, SMARCD3, STK11, STK11IP, STK26, STRADA, STRADB, TP53, TSC1, TSC2, YWHAB, YWHAE, YWHAG, YWHAH, YWHAQ, YWHAZ

Pathway: LKB1 signaling events